Organism: Homo sapiens
Source: HGNC, mainclass

Members (34):
- AHR, AHRR, ARNT, ARNT2, BMAL1, BMAL2, CLOCK, EPAS1, HIF1A, HIF3A, KCNH1, KCNH2, KCNH3, KCNH4, KCNH5, KCNH6, KCNH7, KCNH8, NCOA1, NCOA2, NCOA3, NPAS1, NPAS2, NPAS3, NPAS4, PASD1, PASK, PDE8A, PDE8B, PER1, PER2, PER3, SIM1, SIM2

Category: PAS domain containing